NAD Metabolism in an organism that the file does not name
Subsystem of OptFlux repository model iSR432, a genome-scale metabolic model of an organism that the file does not name. It holds 2 reactions.

1. nicotinamide-nucleotideadenylyltransferase (NMNATr), EC 2.7.7.18
   ATP C10H12N5O13P3 + H+ + NMN C11H14N2O8P ⇌ NAD+ + Diphosphate  (cytosol)

2. purine-nucleosidephosphorylase (PNP), EC 2.4.2.1
   Phosphate + N Ribosylnicotinamide C11H15N2O5 ⇌ H+ + Nicotinamide + Alpha-D-Ribose 1-phosphate  (cytosol)